Regulon: Lrp regulon
Organism: Escherichia coli str. K-12 substr. MG1655
Source: CollecTF
Regulator gene: P0ACJ0, DNA-binding transcriptional dual regulator Lrp

Repressed targets (1):
- lrp (b0889), DNA-binding transcriptional dual regulator Lrp: site TGGCATGTTGTACTA at NC_000913.2:931484-931498, Beta-gal reporter assay, Consensus search, DNAse footprinting, EMSA, Primer Extension assay, Site directed mutagenesis, PMID 8144448

Targets with both effects (1):
- dadA (b1189), D-amino acid dehydrogenase: site TAGATTATTATTCTT at NC_000913.2:1236750-1236764, Beta-gal reporter assay, Consensus search, Hydroxyl-radical footprinting, Site directed mutagenesis, PMID 10216857; site TAATATTTTCAACTG at NC_000913.2:1236718-1236732, Beta-gal reporter assay, Consensus search, Hydroxyl-radical footprinting, Site directed mutagenesis, PMID 10216857; site CAGCAGGAGATACTA at NC_000913.2:1236635-1236649, Beta-gal reporter assay, Consensus search, Hydroxyl-radical footprinting, Site directed mutagenesis, PMID 10216857; site CGGAATTTTATGCTG at NC_000913.2:1236605-1236619, Beta-gal reporter assay, Consensus search, Hydroxyl-radical footprinting, Site directed mutagenesis, PMID 10216857; site GAGAATTTTTTTCTT at NC_000913.2:1236548-1236562, Beta-gal reporter assay, Consensus search, Hydroxyl-radical footprinting, Site directed mutagenesis, PMID 10216857
